Protoporphyrin-IX biosynthesis in Polaromonas naphthalenivorans (strain CJ2)

Class: Porphyrin-containing compound metabolism

Sub-pathway: 5-aminolevulinate from L-glutamyl-tRNA(Glu)
Step 1 of 2: Glutamyl-tRNA reductase, gene hemA (Pnap_0776), UniProt A1VKB7, EC 1.2.1.70
  (S)-4-amino-5-oxopentanoate + tRNA(Glu) + NADP(+) = L-glutamyl-tRNA(Glu) + NADPH + H(+) [RHEA:12344]
  Function: Catalyzes the NADPH-dependent reduction of glutamyl-tRNA(Glu) to glutamate 1-semialdehyde (GSA).
  Evidence for the pathway: by sequence model
Step 2 of 2: Glutamate-1-semialdehyde 2,1-aminomutase, gene hemL (Pnap_3357), UniProt A1VSM6, EC 5.4.3.8
  (S)-4-amino-5-oxopentanoate = 5-aminolevulinate [RHEA:14265]
  Cofactors: pyridoxal 5'-phosphate
  Location: Cytoplasm
  Evidence for the pathway: by sequence model

Sub-pathway: coproporphyrinogen-III from 5-aminolevulinate
Step 4 of 4: Uroporphyrinogen decarboxylase, gene hemE (Pnap_0363), UniProt A1VJ58, EC 4.1.1.37
  uroporphyrinogen III + 4 H(+) = coproporphyrinogen III + 4 CO2 [RHEA:19865]
  Location: Cytoplasm
  Evidence for the pathway: by sequence model

Sub-pathway: protoporphyrinogen-IX from coproporphyrinogen-III (O2 route)
Step 1 of 1: Oxygen-dependent coproporphyrinogen-III oxidase, gene hemF (Pnap_1730), UniProt A1VN15, EC 1.3.3.3
  coproporphyrinogen III + O2 + 2 H(+) = protoporphyrinogen IX + 2 CO2 + 2 H2O [RHEA:18257]
  Cofactors: a divalent metal cation
  Location: Cytoplasm
  Function: Involved in the heme biosynthesis. Catalyzes the aerobic oxidative decarboxylation of propionate groups of rings A and B of coproporphyrinogen-III to yield the vinyl groups in protoporphyrinogen-IX.
  Evidence for the pathway: by sequence model
